conserved hypothetical protein (PA1198)

Organism: Pseudomonas aeruginosa PAO1
Location: Cytoplasmic
Specific function: dipeptidyl-peptidase activity